GUCY1A1 (Homo sapiens): relations recorded in PathBank
These relations were computed from reaction records, so a cited paper may support only one of the underlying steps.

GUCY1A1 catalyses a step that follows the step catalysed by NME6 [PMID 1352257, 7601467, 7761400, 7777544, 7954658, 8838319 and 8 more]; PCK1.